MNXR179451: RXN-4311

Reaction: N(6)-(dimethylallyl)adenosine 5'-phosphate + phosphate = N(6)-(dimethylallyl)adenosine 5'-diphosphate
Not balanced or not checked.

The same reaction in each source database:
- ModelSEED rxn30833 (RXN-4311; reac_764): Isopentenyl-ADP = Phosphate + Isopentenyl-AMP
